microRNA: hsa-miR-1304-3p
Species: Homo sapiens
Database: miRTarBase
Content: experimentally tested microRNA to target interactions; genes are those of the organism named

Weak evidence from HITS-CLIP, PMID 19536157 (16):
- ACOT2 (acyl-CoA thioesterase 2)
- C17orf75 (chromosome 17 open reading frame 75)
- CDH8 (cadherin 8)
- CLDN1 (claudin 1)
- F2RL1 (F2R like trypsin receptor 1)
- GPR132 (G protein-coupled receptor 132)
- GSR (glutathione-disulfide reductase)
- LCAT (lecithin-cholesterol acyltransferase)
- PANK2 (pantothenate kinase 2)
- PHF12 (PHD finger protein 12)
- RHOA (ras homolog family member A)
- SLC43A1 (solute carrier family 43 member 1)
- TIGAR (TP53 induced glycolysis regulatory phosphatase)
- UGT2B4 (UDP glucuronosyltransferase family 2 member B4)
- ZDHHC22 (zDHHC palmitoyltransferase 22)
- ZDHHC8 (zDHHC palmitoyltransferase 8)

Weak evidence from HITS-CLIP, PMID 21572407 (3):
- XPO5 (exportin 5)
- ST3GAL1 (ST3 beta-galactoside alpha-2,3-sialyltransferase 1)
- COL13A1 (collagen type XIII alpha 1 chain)

Weak evidence from HITS-CLIP, PMID 23313552 (11):
PTCHD3, KLHL15, GTF3C4, IL6R, KIAA1143, APOL1, PSMB9, EDEM3, NCKAP1, CFAP107, MOG

Weak evidence from HITS-CLIP, PMID 23824327 (364):
A2ML1, ABCB5, ACSL6, ADAMTS4, ADM2, AFG2A, AGO3, AKR1D1, AKR7A2, ALDH6A1, ALDOA, ALG1, ANKRD9, ANKS4B, APCDD1, AQR, ARHGAP29, ARL10, ARNT, ARSK, ATAD3C, ATF7IP, ATG14, ATOH8, BDP1,
BHMT2, BMP7, BMPR1A, BMPR2, BPNT1, BPTF, BRMS1L, C3, C6orf132, C8orf17, CABP4, CAPZA2, CAVIN4, CDC14B, CDK9, CDKN3, CDNF, CENPM, CEP89, CFAP300, CFHR5, CIAO1, CISD2, CLK4, CNBP,
COA8, COMMD9, COX20, CTCFL, CXCR5, CYCS, DBF4, DCAF7, DDX19B, DENND5B, DFFA, DGKE, DGKH, DHTKD1, DIRAS1, DIS3L, DNAAF10, DNAJB13, DNAJC22, DRAXIN, DSG3, EDARADD, ELP2, EMCN, ENSA,
ERAP2, ERGIC1, ERVMER34-1, EXO5, EXOSC10, FAABTP, FADS6, FAM120AOS, FAM124A, FAM177A1, FAM20B, FAM229B, FBXL16, FBXW8, FFAR2, FGFR1, FGFR1OP2, FITM2, FMC1-LUC7L2, FNDC5, FOXK1, FPR1, FXN, G6PC1, GARIN1A,
GATA6, GATAD1, GINM1, GK5, GLYAT, GMCL1, GNB4, GNPNAT1, GP2, GPR155, GPR82, GRIN2B, GRK3, GSTM3, H2AC12, HES2, HEYL, HINFP, HM13, HMGB1, HOXB5, HPSE, HSD17B12, HYPK, IBA57,
ICA1L, IDE, IFNAR1, IGSF6, IKZF3, IL10RB, INKA2, INO80, IRAK4, ISCA2, ITPRIPL1, KBTBD6, KCMF1, KCNJ6, KDM2B, KDM5A, KIAA1586, KIAA1614, KLHL7, KPNA2, KRABD2, LAX1, LDHA, LDLR, LIAS,
LILRA2, LINC00598, LINC00632, LINC02902, LMLN, LRAT, LRCH3, LRIF1, LRIG2, LRP10, LRRC2, LRRC3C, LRRC8B, LUC7L2, MAP7, MAVS, MCTS1, MED7, MELK, MESD, MICA, MPZ, MRNIP, MRPL17, MRPL36,
MSANTD4, MTA3, MTMR10, MYLK3, MYO1F, MYO5B, MYOZ2, MYOZ3, NFATC2, NIPAL1, NKAP, NLK, NOM1, NPTXR, NQO2, NUP93, NXPE2, NYAP2, OGFOD1, ORC6, OXA1L, PACS1, PANK3, PCDHA6, PCNX2,
PDE4C, PDE6A, PDLIM3, PDP2, PEX26, PEX5L, PHAX, PI4K2B, PIGG, PIKFYVE, PIWIL1, PLA2G12A, PLAAT3, PLEKHM3, PLEKHS1, PNPT1, PNRC1, POC1A, POFUT4, POLR2D, POU2F2, PPL, PPM1K, PPP4R2, PPP5D1P,
PRKAR2A, PROSER2, PRPF4, PRR11, PRR23A, PSMB2, PTCD3, PTDSS1, QRSL1, RAB10, RAB11FIP1, RAB27A, RAB40B, RABAC1, RACGAP1, RAD51L3-RFFL, RBM48, RBM4B, RELCH, RFFL, RNF11, RNF14, RNF19B, RNF222, RPL34,
RRP36, RSBN1L, RSPH3, RTTN, SACK1D, SCO1, SCRG1, SEMA3E, SEMA5A, SERF2, SERPING1, SF3B1, SGPP2, SIK2, SKAP2, SLC10A6, SLC16A10, SLC1A5, SLC25A33, SLC25A51, SLC35B4, SLC35E1, SLC38A9, SLC71A3P, SMG1,
SMYD4, SNAP29, SNRPD1, SNTB2, SNW1, SOX7, SP110, SPATA21, SRARP, SRSF7, ST3GAL2, STRN3, STXBP2, SVOP, SYNPO2L, SYNRG, TAF1B, TECPR1, THEM4, TIMELESS, TIMM10, TIMM8A, TIPE1, TMEM168, TMEM250,
TMIGD2, TNFRSF13B, TPCN2, TPGS1, TRIM65, TRIM66, TRIM72, TRMT10B, TRPM7, TRUB2, TSPAN14, TSPAN6, TTR, TUBD1, TXNL1, UBE2G2, UBXN2A, UEVLD, UGGT1, UROS, USHBP1, USP14, VEZT, VHL, VSIG1,
VSIG2, VWC2L, WDR12, WIPF3, WWC1, XRCC2, YIPF4, YIPF5, ZBED1, ZBTB25, ZFP82, ZKSCAN1, ZNF101, ZNF106, ZNF135, ZNF207, ZNF320, ZNF333, ZNF384, ZNF417, ZNF419, ZNF430, ZNF431, ZNF439, ZNF485,
ZNF487, ZNF551, ZNF554, ZNF561, ZNF566, ZNF652, ZNF655, ZNF665, ZNF682, ZNF799, ZNF8, ZNF829, ZNF841, ZNF85

Weak evidence from HITS-CLIP, PMID 24906430 (9):
PHLDA3, RREB1, BTN3A2, RHBDL2, LIMS1, CFAP97D1, POM121L7P, SYAP1, IDS

Weak evidence from HITS-CLIP, PMID 27418678 (42):
ABL2 APTX BTBD19 CCDC69 CNDP1 DENND4C GEMIN6 GJA9 H6PD HAUS3 HOOK3 ISY1 LMAN2L LONP2 LSM10 LYRM4 MCM4 MCOLN2 MIEF1 PIAS2 PIGX POTED PRRT3 PSPH PTPN14
PVR RAD50 REEP5 SGO1 SHISA9 SMAGP TEX22 TSPAN31 TTLL12 VSTM4 WASF2 YY1 ZC2HC1C ZFP14 ZNF426 ZNF556 ZNF708

Weak evidence from HITS-CLIP, PMID 28735896 (2):
PFAS TMEM132B

Weak evidence from PAR-CLIP, PMID 20371350 (2):
SEC23B, SRSF2

Weak evidence from PAR-CLIP, PMID 21572407 (13):
AP1S1, CNKSR3, CRK, DNAJC28, G3BP1, GDE1, GFPT1, PLIN5, RGS17, SAMD5, SLC25A45, SLC35F5, ZBTB24

Weak evidence from PAR-CLIP, PMID 22012620 (18):
- CD1D (CD1d molecule)
- CHRNB1 (cholinergic receptor nicotinic beta 1 subunit)
- CYP27C1 (cytochrome P450 family 27 subfamily C member 1)
- DBN1 (drebrin 1)
- FBXO47 (F-box protein 47)
- ILDR1 (immunoglobulin like domain containing receptor 1)
- MPDU1 (mannose-P-dolichol utilization defect 1)
- NAGK (N-acetylglucosamine kinase)
- NEURL1B (neuralized E3 ubiquitin protein ligase 1B)
- OTUB2 (OTU deubiquitinase, ubiquitin aldehyde binding 2)
- PARVB (parvin beta)
- PLEKHO1 (pleckstrin homology domain containing O1)
- PPIC (peptidylprolyl isomerase C)
- SEC14L5 (SEC14 like lipid binding 5)
- SLC25A16 (solute carrier family 25 member 16)
- TIMM29 (translocase of inner mitochondrial membrane 29)
- TMEM67 (transmembrane protein 67)
- ZNF546 (zinc finger protein 546)

Weak evidence from PAR-CLIP, PMID 22100165 (1):
NDOR1

Weak evidence from PAR-CLIP, PMID 23446348 (4):
- ABRAXAS1 (abraxas 1, BRCA1 A complex subunit)
- MYBL1 (MYB proto-oncogene like 1)
- PLXDC2 (plexin domain containing 2)
- ZER1 (zyg-11 related cell cycle regulator)

Weak evidence from PAR-CLIP, PMID 23592263 (3):
- DDB1 (damage specific DNA binding protein 1)
- NACC1 (nucleus accumbens associated 1)
- TESK2 (testis associated actin remodelling kinase 2)

Weak evidence from PAR-CLIP, PMID 24398324 (2):
- KIAA1191 (KIAA1191)
- PCSK9 (proprotein convertase subtilisin/kexin type 9)

Weak evidence from PAR-CLIP, PMID 26701625 (3):
GAS6, SLC37A2, TXNRD3

Weak evidence from PAR-CLIP, PMID 27292025 (31):
AIDA, ALOX5AP, BORCS7, COQ7, DBT, DCP1A, DSTYK, EEF2K, GMEB1, GRSF1, GTF3C6, GTPBP10, HEATR5A, LYN, MCM8, MLXIP, MSRB1, NKD1, NOL10, ORAI2, PRPF38A, REL, ROMO1, RPL10A, SIGLEC9,
SLC43A2, TARS2, TCEANC2, TIRAP, TPRG1L, ZNF347
